tmx3a (ZFIN:ZDB-GENE-050522-396)
Organism: Danio rerio
Type: Gene Ontology causal activity model

Annotated activities:
- tmx3a acts causally upstream of or within eye development [PMID 20485507]